A KEGG ortholog group

[Pathways]
  Exopolysaccharide biosynthesis (map00543)
  Biofilm formation - Pseudomonas aeruginosa (map02025)

The ortholog described above: polysaccharide biosynthesis protein PslC
KEGG ortholog K25205
Symbol: pslC

[Genes in model organisms]
  Pseudomonas aeruginosa PAO1: pslC

[Cross-references]
  COG: :COG1216
  CAZy: GT2

[References]
  Jackson KD et al. Identification of psl, a locus encoding a potential exopolysaccharide that is essential for Pseudomonas aeruginosa PAO1 biofilm formation. J Bacteriol 186:4466-75 (2004) PMID:15231778
